Organism: Pseudomonas aeruginosa PAO1
Location: Cytoplasmic
General function: response to stress

Gene Ontology
Process: response to stress

Protein: hypothetical protein (PA0808)